A compound

Properties
- Formula: C30H52O
- Exact mass: 428.4018
- Mol weight: 428.73

Reactions
- Squalene + H2O <=> this compound (R07323, EC 4.2.1.129)

Pathways
- Sesquiterpenoid and triterpenoid biosynthesis (map00909)
- Biosynthesis of secondary metabolites (map01110)

Classification
- Lipids > PR  Prenol lipids > PR04 Hopanoids
- Secondary metabolites in pathway maps [br08011.html] > Biosynthetic pathways and modules of secondary metabolites

The compound described above: Diplopterol
KEGG compound C06309
Also called: 22-Hopanol; Hopan-22-ol

Cross-references
- CAS: 1721-59-1
- PubChem: 8545
- ChEBI: 36484
- LIPIDMAPS: LMPR04000002
- NIKKAJI: J7.814J
